Organisms with evidence: Escherichia coli str. K-12 substr. MG1655, Arabidopsis thaliana, Hyphomicrobium methylovorum, Homo sapiens, Methylorubrum extorquens AM1, Rattus norvegicus
Source: MetaCyc

Reactions in order:
1. H2O + 3-phospho-D-glycerate => (R)-glycerate + phosphate (EC 3.1.3.38)
   enzyme: 3-phosphoglycerate phosphatase, gene not recorded (protein 3-phosphoglycerate phosphatase monomer); inhibited by Cu2+, glycidol phosphate (irreversible), Zn2+
   enzyme: 3-phosphoglycerate phosphatase [Escherichia coli], encoded by phoA (b0383); located in periplasm (sensu Gram-negative Bacteria)
   enzyme: 3-phospho-D-glycerate phosphatase, gene not recorded (protein purple acid phosphatase)
   enzyme: 3-phospho-D-glycerate phosphatase [Arabidopsis thaliana], encoded by PAP26; located in extracellular space, vacuole
2. (R)-glycerate + NAD(P)+ <=> hydroxypyruvate + NAD(P)H + H+ (EC 1.1.1.81)
   enzyme: hydroxypyruvate reductase [Hyphomicrobium methylovorum], encoded by hprA (P36234)
   enzyme: hydroxypyruvate oxidoreductase [Homo sapiens], encoded by GRHPR (MSTP035)
   enzyme: hydroxypyruvate reductase [Arabidopsis thaliana], encoded by HPR2 (At1g79870); inhibited by 2-hydroxymalonate, oxalate; located in cytosol
   enzyme: hydroxypyruvate reductase [Arabidopsis thaliana], encoded by HPR3 (At1g12550); located in plastid
   enzyme: hydroxypyruvate reductase Me [Methylobacterium extorquens], encoded by hprA (MexAM1_META1p1727)
3. L-alanine + hydroxypyruvate <=> pyruvate + L-serine (EC 2.6.1.51)
   enzyme: serine--pyruvate aminotransferase [Homo sapiens], encoded by AGXT1 (P21549); located in peroxisome
   enzyme: serine-pyruvate aminotransferase [Rattus norvegicus], encoded by Agxt (P09139); cofactors: pyridoxal 5'-phosphate
4. hydroxypyruvate + glycine <=> L-serine + glyoxylate (EC 2.6.1.45)
   enzyme: L-serine:glyoxylate aminotransferase [Hyphomicrobium methylovorum], encoded by sgaA (O08374); cofactors: pyridoxal 5'-phosphate; inhibited by Hg2+, 3-chloro-L-alanine, iodoacetamide, D-cycloserine, Ag+, phenylhydrazine, p-chloromercuribenzoate, semicarbazide, hydroxylamine
   enzyme: serine-glyoxylate aminotransferase [Hyphomicrobium methylovorum], encoded by sgaA (O08374)
   enzyme: serine-glyoxylate aminotransferase [Methylobacterium extorquens], encoded by sgaA
   follows step 2

Genes (9): phoA, PAP26, hprA, GRHPR, HPR2, HPR3, AGXT1, Agxt, sgaA

This is the pathway L-serine biosynthesis II

Identifier: PWY-8011
Synonyms: glycerate–serine pathway
Pathway class: L-serine Biosynthesis
Linked pathways: 3-phospho-D-glycerate -> glycolysis IV
Expected taxonomic range: Viridiplantae
Expected taxonomic range: Viridiplantae
